N-Demethylansamitocin P-3 (cpd21371) in ModelSEED biochemistry

formula C31H41ClN2O9, charge 0, mass 620.0; SMILES COc1cc2cc(c1Cl)NC(=O)C[C@H](OC(=O)C(C)C)[C@]1(C)O[C@H]1[C@H](C)[C@@H]1C[C@@](O)(NC(=O)O1)[C@H](OC)/C=C/C=C(\C)C2; InChIKey BOYNDXJJKZMFBK-PRWXLFGZSA-N

Synonyms: N-demethyl-AP-3; N-Demethyl-AP-3; PND-3

KEGG C20138; MetaCyc CPD-25395

Formed in:
- N-Demethyl-desepoxyansamitocin P-3 <=> N-Demethylansamitocin P-3 (rxn16696)
- NADPH + O2 + H+ + N-Demethyl-desepoxyansamitocin P-3 => H2O + NADP + N-Demethylansamitocin P-3 (rxn57125)
Consumed in:
- S-Adenosyl-L-methionine + N-Demethylansamitocin P-3 <=> S-Adenosyl-homocysteine + H+ + C15003P3 (rxn16697, EC 2.1.1.-)
- UDP-glucose + N-Demethylansamitocin P-3 <=> UDP + H+ + Ansamitocinoside P-3 (rxn16698, EC 2.4.1.-)
- UDP-glucose + N-Demethylansamitocin P-3 <=> UDP + H+ + ansamitocinoside P3 (rxn59922)